MFSD8 mutation
KEGG variant 256471v1, Homo sapiens
Type: Loss of function
Gene: MFSD8  major facilitator superfamily domain-containing protein 8 isoform 1

## Variations
- mutations; OmimVar: 611124

## Networks
- Lysosome (nt06551)

## Diseases
- Neuronal ceroid lipofuscinosis (H00149)
- Macular dystrophy (H01770)

## References
- Siintola E et al. The novel neuronal ceroid lipofuscinosis gene MFSD8 encodes a putative lysosomal transporter. Am J Hum Genet 81:136-46 (2007) doi:10.1086/518902
- Roosing S et al. Mutations in MFSD8, encoding a lysosomal membrane protein, are associated with nonsyndromic autosomal recessive macular dystrophy. Ophthalmology 122:170-9 (2015) doi:10.1016/j.ophtha.2014.07.040
